Kinase: Wnk4 (WNK lysine deficient protein kinase 4)
Organism: Mus musculus
Source: PhosphoSitePlus kinase-substrate dataset
Notation: residue and position, then seven residues on each side, with modifiable residues in lower case

Substrates (3):
- Slc12a3 (solute carrier family 12, member 3): T48 sHLtHGstLyMRtFG in AA_permease_N (in vitro, human kinase)
- Stk39 (serine/threonine kinase 39): S382 KVRRVPGssGHLHKT (in vivo, human kinase); T243 tRNKVRKtFVGtPCW in Pkinase (in vivo); S383 VRRVPGssGHLHKTE (in vivo)
- Wnk4 (WNK lysine deficient protein kinase 4): S1196 PGIMRRNsLSGSSTG (in vitro)
